ADE13 (SGD:S000004351)
Organism: Saccharomyces cerevisiae S288C
Type: Gene Ontology causal activity model

Annotated activities:
- ADE13 has N6-(1,2-dicarboxyethyl)AMP AMP-lyase (fumarate-forming) activity [PMID 7896125]
- ADE13 acts in 'de novo' IMP biosynthetic process [PMID 7896125]
- ADE13 acts in purine nucleotide biosynthetic process [PMID 5807803]
Other statements:
- N6-(1,2-dicarboxyethyl)AMP AMP-lyase (fumarate-forming) activity